Reaction: (11Z, 13E)-icosa-11,13-dienoate (MNXM30428) + NADPH (MNXM738702) = NADP(+) (MNXM5) + levopimaradienal (MNXM734867) + H2O (WATER)
Not balanced or not checked.
Compounds:
- (11Z, 13E)-icosa-11,13-dienoate (MNXM30428; metacycM:CPD-9843), C20H35O2, charge -1, SMILES CCCCCC/C=C/C=C\CCCCCCCCCC(=O)[O-]
- NADPH (MNXM738702; chebi:57783), C21H26N7O17P3, charge -4, SMILES NC(=O)C1=CN([C@@H]2O[C@H](COP(=O)([O-])OP(=O)([O-])OC[C@H]3O[C@@H](N4C=NC5=C4N=CN=C5N)[C@H](OP(=O)([O-])[O-])[C@@H]3O)[C@@H](O)[C@H]2O)C=CC1
- NADP(+) (MNXM5; chebi:58349), C21H25N7O17P3, charge -3, SMILES NC(=O)C1=CC=C[N+]([C@@H]2O[C@H](COP(=O)([O-])OP(=O)([O-])OC[C@H]3O[C@@H](N4C=NC5=C4N=CN=C5N)[C@H](OP(=O)([O-])[O-])[C@@H]3O)[C@@H](O)[C@H]2O)=C1
- levopimaradienal (MNXM734867; metacycM:CPD-8707), C20H30O, charge 0, SMILES CC(C)C1=CC[C@H]2C(=C1)CCC1[C@]2(C)CCC[C@@]1(C)C=O
- H2O (WATER; mnx:WATER), H2O, charge 0, SMILES [H]O[H]

The same reaction in each source database:
- ModelSEED: H2O + NADP + 4 H+ + levopimaradienal = NADPH + (11Z,13E)-eicosadienoate

Names: aldehyde dehydrogenase [NAD(P)+]; ALDEHYDE-DEHYDROGENASE-NADORNOP+-RXN.c.metaexp.CPD-8707_CPD-9843_NADP_NADPH; ALDH; aldehyde:NAD(P)+ oxidoreductase; aldehyde dehydrogenase [NAD(P)(+)]
EC numbers: 1.2.1.5 (aldehyde dehydrogenase [NAD(P)(+)])
Source identifiers: ModelSEED rxn36605
MetaNetX MNXR181915
